Phospholipid metabolism in Brucella anthropi (strain ATCC 49188 / DSM 6882 / CCUG 24695 / JCM 21032 / LMG 3331 / NBRC 15819 / NCTC 12168 / Alc 37) (Ochrobactrum anthropi)

Class: Lipid metabolism

Member: Phosphate acyltransferase, gene plsX (Oant_2520), UniProt A6X1X9, EC 2.3.1.274
  a fatty acyl-[ACP] + phosphate = an acyl phosphate + holo-[ACP] [RHEA:42292]
  Location: Cytoplasm
  Function: Catalyzes the reversible formation of acyl-phosphate (acyl-PO(4)) from acyl-[acyl-carrier-protein] (acyl-ACP). This enzyme utilizes acyl-ACP as fatty acyl donor, but not acyl-CoA.
  Evidence for the pathway: by sequence model
Member: Glycerol-3-phosphate acyltransferase, gene plsY (Oant_3668), UniProt A6X570, EC 2.3.1.275
  an acyl phosphate + sn-glycerol 3-phosphate = a 1-acyl-sn-glycero-3-phosphate + phosphate [RHEA:34075]
  Location: Cell inner membrane; Multi-pass membrane protein
  Function: Catalyzes the transfer of an acyl group from acyl-phosphate (acyl-PO(4)) to glycerol-3-phosphate (G3P) to form lysophosphatidic acid (LPA). This enzyme utilizes acyl-phosphate as fatty acyl donor, but not acyl-CoA or acyl-ACP.
  Evidence for the pathway: by sequence model
